# Reflex, Gag, Decreased
Organism: Homo sapiens
Source: DisGeNet, disease

Members (5):
1. ABAT, ATXN7, CHRNB2, PMP22, TTPA